DTTP biosynthesis in Candida albicans (strain SC5314 / ATCC MYA-2876) (Yeast)

Class: Pyrimidine metabolism

Member: Thymidylate synthase, gene TMP1 (CAALFM_C205190WA), UniProt P12461, EC 2.1.1.45
  dUMP + (6R)-5,10-methylene-5,6,7,8-tetrahydrofolate = 7,8-dihydrofolate + dTMP [RHEA:12104]
